# Isouron
KEGG compound C18432

[Properties]
* Formula: C10H17N3O2
* Exact mass: 211.1321
* Mol weight: 211.2609

[Classification]
* Pesticides > Pesticides > Herbicides > Urea herbicides

[Cross-references]
* CAS: 55861-78-4
* PubChem: 124489106
* ChEBI: 81742
